Organism: Homo sapiens
Source: OmniPath curated lncRNA targets

Targets, direction not stated (1):
- ABCB1 (ATP binding cassette subfamily B member 1): ncRDeathDB; PMID 24958102

lncRNA: MRUL (cyclin D binding myb like transcription factor 1)
